MNXR137382: Glucosamine-6-phosphate deaminase

Reaction: beta-D-fructose 6-phosphate + NH4(+) = alpha-D-glucosamine 1-phosphate + H2O
Mass and charge balanced.

The same reaction in each source database:
- ModelSEED rxn13141 (Glucosamine-6-phosphate deaminase; U44): H2O + D-Glucosamine1-phosphate = NH3 + D-fructose-6-phosphate
